Thujopsene synthase (sesquiterpene synthase, AT5G44630, UniProt Q4KSH9)

Organism: Arabidopsis thaliana
Cofactors: Magnesium
EC: 4.2.3.47; 4.2.3.69; 4.2.3.78; 4.2.3.79

Function:
Sesquiterpene synthase is an enzyme in the cytosol that catalyzes many reactions including a reaction in the farnesene biosynthesis pathway whereby farnesyl diphosphate is converted into (E)-beta-farnesene. It requires a magnesium or manganese ion as a cofactor.

Reactions catalysed:
Farnesyl pyrophosphate => Pyrophosphate + (-)-Thujopsene